Reaction: NAD+ + 4-Hydroxyphenylethanol <-> NADH + H+ + 4-Hydroxyphenylacetaldehyde (SABIO-RK)
Pathways: Metabolic pathways; Tyrosine metabolism
KEGG Reaction: R04304